MNXR131540: reaction in the MetaNetX namespace

Reaction: NADH + Keto-tert-leucine = 2-Hydroxy-3,3-dimethylbutanoate + NAD(+)
Not balanced or not checked.
Compounds:
- NADH (MNXM10; chebi:57945), C21H27N7O14P2, charge -2, SMILES NC(=O)C1=CN([C@@H]2O[C@H](COP(=O)([O-])OP(=O)([O-])OC[C@H]3O[C@@H](N4C=NC5=C4N=CN=C5N)[C@H](O)[C@@H]3O)[C@@H](O)[C@H]2O)C=CC1
- Keto-tert-leucine (MNXM168051; sabiorkM:28048)
- 2-Hydroxy-3,3-dimethylbutanoate (MNXM165920; sabiorkM:28047)
- NAD(+) (MNXM8; chebi:57540), C21H26N7O14P2, charge -1, SMILES NC(=O)C1=CC=C[N+]([C@@H]2O[C@H](COP(=O)([O-])OP(=O)([O-])OC[C@H]3O[C@@H](N4C=NC5=C4N=CN=C5N)[C@H](O)[C@@H]3O)[C@@H](O)[C@H]2O)=C1
EC numbers: 1.1.1

The same reaction in each source database:
- SABIO-RK 12849: NADH + H+ + Keto-tert-leucine = NAD+ + 2-Hydroxy-3,3-dimethylbutanoate
